Caption: Glycogen metabolism. Breakdown of glycogen results in glucose-1 phosphate which is then converted to glucose-6-phosphate (G6P) by phosphoglucomutase. G6P can enter the glycolysis pathway and used as a source of energy. Using glucose-6-phosphatase (G6Pase), G6P can be hydrolyzed to glucose via gluconeogenesis and subsequently released into the blood. Glucose-6-phosphate can also be taken by PPP and converted to NADPH or ribose in a variety of tissues.
Paper: Physiological and Pathophysiological Roles of Metabolic Pathways for NET Formation and Other Neutrophil Functions. Darko Stojkov, et al. Front Immunol. 2022;13:826515. PMC8889909, F3
Pathway figure: Physiological and Pathophysiological Roles of Metabolic Pathways for NET Formation and Other Neutrophil Functions
